Type: protein
Organism: Homo sapiens

Curated causal relations that act on it:
HDAC1 (Histone deacetylase 1) represses the expression of [this protein] by transcriptional regulation (indirect).
  Evidence (PMID 23086931; Homo sapiens): Chromatin modifier MTA2 participates in the down-regulation of [this protein] transcription. MTA2 is a potent corepressor of [this protein] transcription, because it can recruit histone deacetylase-1 onto the [this protein] promoter and participates in the down-regulation of [this protein] expression upon FSH treatment.

MTA2 (Metastasis-associated protein MTA2) represses the expression of [this protein] by transcriptional regulation (indirect).
  Evidence (PMID 23086931; Homo sapiens, Sertoli cell): Chromatin modifier MTA2 participates in the down-regulation of [this protein] transcription. MTA2 is a potent corepressor of [this protein] transcription, because it can recruit histone deacetylase-1 onto the [this protein] promoter and participates in the down-regulation of [this protein] expression upon FSH treatment.

Regulated entity: FSHR
Identifier: P23945
Protein name: Follicle-stimulating hormone receptor